Platelet Disorder, Familial, with Associated Myeloid Malignancy
Organism: Homo sapiens
Source: DisGeNet, disease

Members (3):
- ANKRD26, ETV6, RUNX1